SHH non-canonical signaling pathways
Research progress on the Sonic Hedgehog signaling pathway in the central nervous system: Novel insights. Nuokun Li, et al. Neural Regen Res. 2026 Jun;21(6). PMC13211838, F3

SHH non-canonical signaling pathways.Upper left: SHH non-canonical signaling pathway type I. In response to caspase-3 activation, PTCH1 is recruited and cleaved, releasing CARD, which further triggers the activation of caspase-9, ultimately culminating in apoptosis. Moreover, PTCH1 engages in distinct interactions with ATG101 and ITM2A, effectively blocking the fusion of autophagosomes with lysosomes during the later stages of autophagy. This obstruction leads to the abnormal accumulation of autophagy markers and subsequently inhibits the progression of autophagy. Upper right: SHH non-canonical signaling pathway type II. SMO is activated by many stimuli, exerting its influence through dual mechanisms. First, upon receipt of the SHH signal, which activates SMO, TIAM1 is released, facilitating its translocation from the cytoplasm to the folds of the cell membrane. Once released and localized at the cell membrane, TIAM1 exerts its catalytic function by promoting GDP–GTP exchange on Rac1, thereby activating Rac1. Second, SMO activates AMPK, which promotes the transcription of GLI2, GLI3, HK2, PKM2, and LDHA while inhibiting GLI1 transcription. These events orchestrate the regulation of oligodendrocyte maturation and glycolysis and play a role in ferroptosis by upregulating the expression of xCT, GPX4, and GSH proteins. Lower: SHH non-canonical signaling pathway type III. Cross-talk between GLI and WNT, TGF-β, NOTCH, and KRAS signaling pathways. AKT: Protein kinase B; AMPK: AMP-activated protein kinase; AR: androgen receptor; ATG101: autophagy related 101; CARD: caspase recruitment domain; CKα1: casein kinase 1 alpha; CLIC4: chloride intracellular channel 4; CSL: CBF1, suppressor of hairless, Lag-1; ERK: extracellular signal-regulated kinase; GDP: guanosine diphosphate; GLI: glioma-associated oncogene; GPX4: glutathione peroxidase 4; GSH: glutathione; GSK-3β: glycogen synthase kinase 3β; GTP: guanosine triphosphate; Hepg2: human hepatocellular carcinoma cell line; mmc: mucosal mast cell; Hes1: hairy and enhancer of split 1; HK2: hexokinase 2; ITM2A: integral membrane protein 2A; LC3B: microtubule-associated proteins 1A/1B light chain 3B; LDHA: lactate dehydrogenase A chain; MAPK: mitogen-activated protein kinase; MEK: mitogen-activated protein kinase kinase; mTOR: mammalian target of rapamycin; NICD: Notch intracellular domain; p62: P62/SQSTM1, sequestosome 1; P63: p53 protein homolog; PI3K: phosphoinositol-3 kinase; PKM2: pyruvate kinase M2/M1; PTCH1: patched 1; RAC1: Ras-related C3 botulinum toxin substrate 1; RAS: rat sarcoma; RBPJ: recombination signal binding protein for immunoglobulin kappa J regions; SMO: smoothened; TCF/LCK: T-cell transcription factor/lymphoid-specific helix-loop-helix protein; TGF-β: transforming growth factor beta; TIAM1: T-lymphoma invasion and metastasis 1; ULK3: Unc-51 like autophagy activating kinase 3; WNT: Wingless-type MMTV integration site family; xCT: solute carrier family 7 member 11

Possible Homo sapiens genes, matched automatically to the figure's text: SHH, PTCH1, TIAM1, ITM2A, ATG101, GPX4, GSK3B, LCK, SMAD3, RAC1, GLI1, LDHA, HK2, KRAS, AR, SMAD4, RBPJ, ULK3, MTOR, CLIC4
